MNXR116520: activated protein C (thrombin-activated peptidase)

Reaction: 2 H(+) + 2 C-terminal proteinogenic amino-acid residue = a factor VIIIa + H2O
Mass and charge balanced.
Compounds:
- H(+) (MNXM1; mnx:PROTON), H, charge 1, SMILES [H+]
- C-terminal proteinogenic amino-acid residue (MNXM729060; chebi:90782), C2H2NO2*2, charge -1, SMILES [*]N[C@@H]([*])C(=O)[O-]
- a factor VIIIa (MNXM7346; metacycM:Factor-VIIIa), C4H4N2O3*4, charge 0, SMILES [*]N[C@@H]([*])C(=O)N[C@@H]([*])C(=O)O[*]
- H2O (WATER; mnx:WATER), H2O, charge 0, SMILES [H]O[H]
EC numbers: 3.4.21.69 (activated protein C (thrombin-activated peptidase))

The same reaction in each source database:
- MetaCyc RXN-10790: H2O + a factor VIIIa => 2 a peptide + 2 H+
